MNXR135562: R07465

Reaction: 2-iminoacetate (MNXM1984) + C15815 (MNXM5649) + L-tyrosine (MNXM76) = 4-methyl-5-(2-phosphooxyethyl)-thiazole (MNXM960)
Not balanced or not checked.
Compounds:
- 2-iminoacetate (MNXM1984; chebi:77846), C2H3NO2, charge 0, SMILES [NH2+]=CC(=O)[O-]
- C15815 (MNXM5649; chebi:80103)
- L-tyrosine (MNXM76; chebi:58315), C9H11NO3, charge 0, SMILES [NH3+][C@@H](CC1=CC=C(O)C=C1)C(=O)[O-]
- 4-methyl-5-(2-phosphooxyethyl)-thiazole (MNXM960; chebi:58296), C6H8NO4PS, charge -2, SMILES CC1=C(CCOP(=O)([O-])[O-])SC=N1

The same reaction in each source database:
- ModelSEED rxn07297 (R07465): L-Tyrosine + Iminoglycine + C15815 = 4-Methyl-5--2-phosphoethyl-thiazole
